A KEGG ortholog group

## Functional classification
* KEGG Orthology (KO) > Not Included in Pathway or Brite > Unclassified: metabolism > Enzymes with EC numbers
* Enzymes > 6. Ligases > 6.2  Forming carbon-sulfur bonds > 6.2.1  Acid-thiol ligases > 6.2.1.75  this ortholog

This ortholog is indoleacetate---CoA ligase.
KEGG ortholog K25760
Symbol: iaaB
EC: 6.2.1.75

## Cross-references
* COG: COG0318

## References
* Schuhle K et al. An indoleacetate-CoA ligase and a phenylsuccinyl-CoA transferase involved in anaerobic metabolism of auxin. Environ Microbiol 18:3120-32 (2016) doi:10.1111/1462-2920.13347
